Type: protein
Organism: Homo sapiens

Curated causal relations that act on it:
- S (Spike glycoprotein, Severe acute respiratory syndrome-related coronavirus) up-regulates the activity of [this protein] (indirect).
  Evidence (PMID 16940539; Homo sapiens): SARS-CoV S protein specifically activated PERK but did not significantly affect IRE1/XBP1 or ATF6.
- SOD1 (Superoxide dismutase [Cu-Zn]) up-regulates the activity of [this protein] by binding.
  Evidence (PMID 18519638; Mus musculus, NSC-34 cell; P00441:p.Gly94Ala (mutation causing interaction); P00441:p.Gly86Arg (mutation causing interaction); P00441:p.Ala5Val (mutation causing interaction)): SOD1mut-induced ER stress  we first examined whether SOD1mut induces ER stress in NSC34 motor neurons, as assessed by band-shift analyses of the ER transmembrane kinase receptors IRE1 and PERK. Adenovirus (Ad)-mediated expression of ALS-linked SOD1mut (SOD1G93A) was detectable within 48 h of infection (Supplemental Fig. S1A). SOD1mut (SOD1A4V, SOD1G85R, and SOD1G93A) but not wild-type SOD1 (SOD1wt) activated IRE1 and PERK
- [this protein] ([this protein]) up-regulates [this protein] by phosphorylation at Tyr619 (NKVDDCNyAIKRIRL).
  Evidence (PMID 17998206; Homo sapiens): We show that perk is capable of autophosphorylating on tyrosine residues in vitro and in vivo. We further show that tyrosine 615, which is embedded in a highly conserved region of the kinase domain of perk, is essential for autocatalytic activity.
- JAK1 (Tyrosine-protein kinase JAK1) up-regulates the activity of [this protein] by phosphorylation at Tyr619 (NKVDDCNyAIKRIRL), Tyr585 (NDIKNSGyISRYLTD).
  Evidence (PMID 25113558; Mus musculus, astrocyte): JAK1 interacts with and phosphorylates PERK. PERK-dependent activation of JAK1 and STAT3 contributes to endoplasmic reticulum stress-induced inflammation. Similarly, PERK is associated with and phosphorylated by JAK1 at Y585 and Y619 (and possibly other JAKs) during ER stress, resulting in PERK- and JAK1-dependent activation of STAT3.
- PDIA6 (Protein disulfide-isomerase A6) down-regulates the activity of [this protein].
  Evidence (PMID 26487694; Rattus norvegicus, INS-1 823/13 cell): Protein disulfide isomerase A6 (PDIA6) interacts with protein kinase RNA-like endoplasmic reticulum kinase (PERK) and inositol requiring enzyme (IRE)-1 and inhibits their unfolded protein response signaling.
- DNAJC3 (DnaJ homolog subfamily C member 3) down-regulates the activity of [this protein] by binding.
  Evidence (PMID 25329545; Homo sapiens, HeLa cell): The protein p58IPK {also known asDnaJ3C [DnaJ heat-shock protein (hsp) 40 homologue, subfamily C, member 3]} is known to inhibit the eIF2 kinases PKR (dsRNA-dependent protein kinase/eIF2 kinase 2) and PERK
- HSPA5 (Endoplasmic reticulum chaperone BiP) down-regulates the activity of [this protein] by binding.
  Evidence (PMID 31226023; Homo sapiens): In the stressed ER, protein chaperone GRP78 binds to unfolded proteins and dissociates from the luminal domain of PERK, leading to oligomerization and activation of PERK by autophosphorylation.
- RHEB (GTP-binding protein Rheb) down-regulates the activity of [this protein] by binding.
  Evidence (PMID 25660019; in vitro): Rheb GTPase directly binds and activates PERK in vitro
- PTPN1 (Tyrosine-protein phosphatase non-receptor type 1) down-regulates the activity of [this protein] by dephosphorylation.
  Evidence (PMID 22169477; Homo sapiens): Finally, we demonstrated that wild-type PTP1B directly dephosphorylated myc-tagged PERK that had been isolated from tunicamycin-treated HEK293T cells by immunoprecipitation ( xref ). The ability of PTP1B to dephosphorylate Tyr619 and inactivate PERK is fine tuned by the production of H 2 S by CSE in response to ER stress.

Regulated entity: EIF2AK3
Identifier: Q9NZJ5
Protein name: Eukaryotic translation initiation factor 2-alpha kinase 3